PRDM10
Organism: Homo sapiens
Identifier: Q9NQV6
Protein name: PR domain zinc finger protein 10

Regulation collected from pathway and interaction resources:
ATM (Serine-protein kinase ATM) acts on PRDM10 [SPIKE; PMID 17525332]
CREB1 (Cyclic AMP-responsive element-binding protein 1) activates PRDM10 [SPIKE; PMID 20864035]
Signalling regulators without a cited paper, each activates PRDM10: CLK2, NEK3, TNNI3K [PhosphoNetworks, Wang]
FOXP3 (Forkhead box protein P3) regulates transcription of PRDM10 [HTRIdb; PMID 20554955]

Intercellular roles and location: intracellular